Left side:
- voriconazole (inside): CHEBI:10023; formula C16H14F3N5O, charge 0; SMILES C[C@@H](c1ncncc1F)[C@](O)(Cn1cncn1)c1ccc(F)cc1F
- ATP [ATP(4−)]: CHEBI:30616; formula C10H12N5O13P3, charge -4; SMILES Nc1ncnc2c1ncn2[C@@H]1O[C@H](COP(=O)([O-])OP(=O)([O-])OP(=O)([O-])[O-])[C@@H](O)[C@H]1O
- H2O [water]: CHEBI:15377; formula H2O, charge 0; SMILES O
Right side:
- voriconazole (outside): CHEBI:10023; formula C16H14F3N5O, charge 0; SMILES C[C@@H](c1ncncc1F)[C@](O)(Cn1cncn1)c1ccc(F)cc1F
- ADP [ADP(3−)]: CHEBI:456216; formula C10H12N5O10P2, charge -3; SMILES Nc1ncnc2c1ncn2[C@@H]1O[C@H](COP(=O)([O-])OP(=O)([O-])[O-])[C@@H](O)[C@H]1O
- phosphate [hydrogenphosphate]: CHEBI:43474; formula HO4P, charge -2; SMILES O=P([O-])([O-])O
- H(+) [hydron]: CHEBI:15378; formula H, charge 1; SMILES [H+]
Reaction SMILES (left to right): C[C@@H](C1=NC=NC=C1F)[C@](O)(CN1C=NC=N1)C1=CC=C(F)C=C1F.NC1=NC=NC2=C1N=CN2[C@@H]1O[C@H](COP(=O)([O-])OP(=O)([O-])OP(=O)([O-])[O-])[C@@H](O)[C@H]1O.[H]O[H]>>C[C@@H](C1=NC=NC=C1F)[C@](O)(CN1C=NC=N1)C1=CC=C(F)C=C1F.NC1=NC=NC2=C1N=CN2[C@@H]1O[C@H](COP(=O)([O-])OP(=O)([O-])[O-])[C@@H](O)[C@H]1O.O=P([O-])([O-])O.[H+]
Status: approved, transport across a membrane, chemically balanced.

Enzymes curated in Swiss-Prot (19 proteins, 9 organisms):
- Aspergillus fumigatus (strain ATCC MYA-4609 / CBS 101355 / FGSC A1100 / Af293) (Neosartorya fumigata): abcC, ABC multidrug transporter C (E9RBG1; physiological direction left-to-right; experimental; PMID:24123268, PMID:32209680); atrF, ABC multidrug transporter atrF (Q4WDD4; physiological direction left-to-right; experimental; PMID:26933209); mdr4, ABC multidrug transporter mdr4 (Q4WSI1; physiological direction left-to-right; curator inference; PMID:21321135); mdr1, ABC multidrug transporter mdr1 (Q4WTT9; physiological direction left-to-right; curator inference; PMID:16622700); atrI, ABC multidrug transporter atrI (Q4WWW3; physiological direction left-to-right; experimental; PMID:26933209); abcA, ABC multidrug transporter A-2 (Q4X006; physiological direction left-to-right; experimental; PMID:24123268)
- Candidozyma auris (Yeast) (Candida auris): CDR1, Pleiotropic ABC efflux transporter of multiple drugs CDR1 (A0A2H1A768; physiological direction left-to-right; experimental; PMID:36836283, PMID:37367600)
- Cryptococcus deuterogattii (strain R265) (Cryptococcus gattii VGII (strain R265)): MDR1, ABC multidrug transporter MDR1 (A0A095C325; physiological direction left-to-right; experimental; PMID:25630649); AFR2, ABC multidrug transporter AFR2 (P9WEU3; physiological direction left-to-right; experimental; PMID:25630649); AFR1, ABC multidrug transporter AFR1 (P9WEU4; physiological direction left-to-right; experimental; PMID:25630649)
- Cryptococcus neoformans (strain H99 / ATCC 208821 / CBS 10515 / FGSC 9487) (Cryptococcus neoformans var. grubii serotype A): MDR1, ABC multidrug transporter MDR1 (J9VF33; physiological direction left-to-right; experimental; PMID:25630649); AFR1, ABC multidrug transporter AFR1 (J9VME1; physiological direction left-to-right; experimental; PMID:25630649); AFR2, ABC multidrug transporter AFR2 (J9VPA2; physiological direction left-to-right; experimental; PMID:25630649)
- Trichophyton rubrum (strain ATCC MYA-4607 / CBS 118892) (Athlete's foot fungus): MDR3, ABC multidrug transporter MDR3 (F2SG60; physiological direction left-to-right; experimental; PMID:31501141); MDR1, ABC multidrug transporter MDR1 (F2SHL1; physiological direction left-to-right; experimental; PMID:31501141)
- Aspergillus flavus (strain ATCC 200026 / FGSC A1120 / IAM 13836 / NRRL 3357 / JCM 12722 / SRRC 167): atrF, ABC multidrug transporter atrF (B8NDS8; physiological direction left-to-right; curator inference; PMID:30126960)
- Trichophyton equinum (strain ATCC MYA-4606 / CBS 127.97) (Horse ringworm fungus): MDR1, ABC multidrug transporter MDR1 (F2PLH2; physiological direction left-to-right; by similarity)
- Trichophyton interdigitale (strain MR816): MDR1, ABC multidrug transporter MDR1 (A0A059J0G5; physiological direction left-to-right; by similarity)
- Trichophyton tonsurans (strain CBS 112818) (Scalp ringworm fungus): MDR1, ABC multidrug transporter MDR1 (F2RSQ6; physiological direction left-to-right; by similarity)

Literature: PMID:31501141

These participants make up RHEA:61912: voriconazole(in) + ATP + H2O = voriconazole(out) + ADP + phosphate + H(+)
